Text mining of the figure suggests these Homo sapiens genes: FBN2, NOTCH1, NOTCH2, NOTCH3, NOTCH4

Caption: The hierarchy of cholangiocarcinoma stem cells. Hepatic stem cells grow and differentiate into hepatic progenitor cells and mature hepatocytes (hepatocytes and cholangiocytes). CCA stem cells are produced by genetic abnormalities of hepatic stem cells, hepatic progenitor cells, or CCA cells, which then grow and differentiate to CCA cells. The NOTCH signaling pathway might induce mature hepatocytes to develop into CCA (in mice). Cholangiocytes can also transform into CCA cells through ROS and inflammation-induced genetic and epigenetic variation.
Paper: Mitogen-Activated Protein Kinases (MAPKs) and Cholangiocarcinoma: The Missing Link. Chaobo Chen, et al. Cells. 2019 Oct;8(10):1172. PMC6829385, F2
Pathway figure: The hierarchy of cholangiocarcinoma stem cells
